MNXR169976: reaction in the MetaNetX namespace

Reaction: UDP (MNXM1102128) + H(+) (MNXM1) + 2-hydroxyestrone 3-O-(beta-D-glucuronate) (MNXM745123) = UDP-alpha-D-glucuronate (MNXM1104890) + 2-hydroxyestrone (MNXM735147)
Mass and charge balanced.
Compounds:
- UDP (MNXM1102128; chebi:58223), C9H11N2O12P2, charge -3, SMILES O=C1C=CN([C@@H]2O[C@H](COP(=O)([O-])OP(=O)([O-])[O-])[C@@H](O)[C@H]2O)C(=O)N1
- H(+) (MNXM1; mnx:PROTON), H, charge 1, SMILES [H+]
- 2-hydroxyestrone 3-O-(beta-D-glucuronate) (MNXM745123; chebi:136967), C24H29O9, charge -1, SMILES C[C@]12CC[C@@H]3C4=C(C=C(O[C@@H]5O[C@H](C(=O)[O-])[C@@H](O)[C@H](O)[C@H]5O)C(O)=C4)CC[C@H]3[C@@H]1CCC2=O
- UDP-alpha-D-glucuronate (MNXM1104890; chebi:58052), C15H19N2O18P2, charge -3, SMILES O=C1C=CN([C@@H]2O[C@H](COP(=O)([O-])OP(=O)([O-])O[C@H]3O[C@H](C(=O)[O-])[C@@H](O)[C@H](O)[C@H]3O)[C@@H](O)[C@H]2O)C(=O)N1
- 2-hydroxyestrone (MNXM735147; chebi:1156), C18H22O3, charge 0, SMILES C[C@]12CC[C@@H]3C4=C(C=C(O)C(O)=C4)CC[C@H]3[C@@H]1CCC2=O

The same reaction in each source database:
- Rhea 53048: 2-hydroxyestrone + UDP-alpha-D-glucuronate = 2-hydroxyestrone 3-O-(beta-D-glucuronate) + UDP + H(+)
